# alpha 1,2-galactosyltransferase
KEGG ortholog K10971
Symbol: GMA12
EC: 2.4.1.-

Pathways
  Other types of O-glycan biosynthesis (map00514)

Functional classification
  KEGG Orthology (KO) > Brite Hierarchies > Protein families: metabolism > Glycosyltransferases
  Glycosyltransferases > Glycan extension > Wide specificity

Genes in model organisms
  Schizosaccharomyces pombe (fission yeast): gma12

References
  Chappell TG et al. Localization of an alpha 1,2 galactosyltransferase activity to the Golgi apparatus of Schizosaccharomyces pombe. Mol Biol Cell 5:519-28 (1994) PMID:7522655
